acetyl adenylate:CoA acetyltransferase
KEGG reaction R00236

## Equation
Acetyl adenylate + CoA <=> AMP + Acetyl-CoA

## Compounds
- CoA (C00010, C21H36N7O16P3S)
- AMP (C00020, C10H14N5O7P)
- Acetyl-CoA (C00024, C23H38N7O17P3S)
- Acetyl adenylate (C05993, C12H16N5O8P)

## Substrate-product pairs
- CoA / Acetyl-CoA (RC00004)
- AMP / Acetyl adenylate (RC00070)
- Acetyl-CoA / Acetyl adenylate (RC02746)

## Pathways
- Pyruvate metabolism (map00620)
- Metabolic pathways (map01100)

## Enzymes
- acetate---CoA ligase (EC 6.2.1.1)

## Orthologs
- acetyl-CoA synthetase (ACSS1_2, acs, K01895): human ACSS2, ACSS1; budding yeast ACS1, ACS2; Arabidopsis ACS; E. coli acs
- acetate/butyrate---CoA ligase (AAE7, ACN1, K01913): Arabidopsis AAE7

## Comment
- the second step of two-step reaction (see R00235, R00316+R00236)
- following after R00316
